Enzyme: L-rhamnose isomerase
EC 5.3.1.14
Class: Isomerases > Intramolecular oxidoreductases > Interconverting aldoses and ketoses, and related compounds
Systematic name: L-rhamnose aldose-ketose-isomerase
Also called: rhamnose isomerase; L-rhamnose ketol-isomerase

[Reaction]
L-rhamnopyranose = L-rhamnulose

[Reactions in KEGG]
L-Rhamnose <=> L-Rhamnulose (R02437)

[Substrates]
L-rhamnopyranose

[Products]
L-rhamnulose

[Pathways]
Fructose and mannose metabolism (map00051)
Metabolic pathways (map01100)
Microbial metabolism in diverse environments (map01120)

[Comment]
Contains two divalent metal ions located at different metal-binding sites within the active site. The enzyme binds the closed ring form of the substrate and catalyses ring opening to generate a form of open-chain conformation that is coordinated to one of the metal sites. Isomerization proceeds via a hydride-shift mechanism. While the enzyme from the bacterium Escherichia coli is specific for L-rhamnose, the enzyme from the bacterium Pseudomonas stutzeri has broad substrate specificity and catalyses the interconversion of L-mannose and L-fructose, L-lyxose and L-xylulose, D-ribose and D-ribulose, and D-allose and D-psicose [2].

[Orthologs]
L-rhamnose isomerase / sugar isomerase (rhaA, K01820)
L-rhamnose isomerase (rhaA, K01813): E. coli rhaA

[History]
EC 5.3.1.14 created 1965

[References]
DOMAGK GF and ZECH R. [ON THE DECOMPOSITION OF DESOXY SUGARS BY BACTERIAL ENZYMES. I. L-RHAMNOSE ISOMERASE FROM LACTOBACILLUS PLANTARUM.] Biochem Z 339:145-53 (1963) PMID:14095156
Leang K et al. Cloning, nucleotide sequence, and overexpression of the L-rhamnose isomerase gene from Pseudomonas stutzeri in Escherichia coli. Appl Environ Microbiol 70:3298-304 (2004) PMID:15184124
Korndorfer IP et al. The structure of rhamnose isomerase from Escherichia coli and its relation with xylose isomerase illustrates a change between inter and intra-subunit complementation during evolution. J Mol Biol 300:917-33 (2000) PMID:10891278
Yoshida H et al. The structures of L-rhamnose isomerase from Pseudomonas stutzeri in complexes with L-rhamnose and D-allose provide insights into broad substrate specificity. J Mol Biol 365:1505-16 (2007) PMID:17141803
